MNXR205940: reaction in the MetaNetX namespace

Reaction: PMF (MNXM01) [side 1] + NADH (MNXM10) [side 2] + H(+) (MNXM1) [side 2] + pyruvate (MNXM23) [side 2] = PMF (MNXM01) [side 2] + (S)-lactate (MNXM1371363) [side 2] + NAD(+) (MNXM8) [side 2]
Mass and charge balanced. Transport between compartments.
Compounds:
- PMF (MNXM01; mnx:PMF), H, charge 1, SMILES [H+]
- NADH (MNXM10; chebi:57945), C21H27N7O14P2, charge -2, SMILES NC(=O)C1=CN([C@@H]2O[C@H](COP(=O)([O-])OP(=O)([O-])OC[C@H]3O[C@@H](N4C=NC5=C4N=CN=C5N)[C@H](O)[C@@H]3O)[C@@H](O)[C@H]2O)C=CC1
- H(+) (MNXM1; mnx:PROTON), H, charge 1, SMILES [H+]
- pyruvate (MNXM23; chebi:15361), C3H3O3, charge -1, SMILES CC(=O)C(=O)[O-]
- (S)-lactate (MNXM1371363; chebi:16651), C3H5O3, charge -1, SMILES C[C@H](O)C(=O)[O-]
- NAD(+) (MNXM8; chebi:57540), C21H26N7O14P2, charge -1, SMILES NC(=O)C1=CC=C[N+]([C@@H]2O[C@H](COP(=O)([O-])OP(=O)([O-])OC[C@H]3O[C@@H](N4C=NC5=C4N=CN=C5N)[C@H](O)[C@@H]3O)[C@@H](O)[C@H]2O)=C1

The same reaction in each source database:
- VMH LDH_L2: Nicotinamide adenine dinucleotide [cytosol] + L-lactate [cytosol] => Nicotinamide adenine dinucleotide - reduced [cytosol] + h [extracellular] + Pyruvate [cytosol]
